Relations of Homo sapiens LTA4H in Comparative Toxicogenomics Database, through Pathway Commons
Pathway Commons computed the links between genes from records about chemicals. Many just mean that two genes share a chemical or a treatment in the cited papers.

LTA4H catalyses a step that precedes the step catalysed by ALOX5 [PMID 2827578, 11325678, 17371808, 20840853].
LTA4H changes the state of CSF2 [PMID 2827578, 15136573, 17371808, 20840853]; ITGAM [PMID 2827578, 7473568, 17371808, 20840853]; ITGB2 [PMID 2827578, 7473568, 17371808, 20840853]; LTB4R [PMID 2827578, 7473568, 17371808, 20840853]; LTB4R2 [PMID 2827578, 11006272, 17371808, 20840853]; PPARA [PMID 2827578, 10403814, 12009843, 15491415, 17371808, 20840853].
LTA4H controls consumption of Leukotriene A4 [PMID 2827578].
LTA4H controls production of leukotriene B4 [PMID 2827578, 2995393, 6490615, 17371808, 20840853].
LTA4H has its expression controlled by FGF2 [PMID 37664457]; NOG [PMID 27188386].
LTA4H has its state changed by AQP7 [PMID 11972053, 32406909]; AQP9 [PMID 11972053, 19341753, 32406909]; AS3MT [PMID 28537708, 32406909]; CTSL [PMID 23968587, 32406909]; GSTO1 [PMID 16930657, 32406909]; PNP [PMID 12928150, 19248796, 32406909]; SLCO1B1 [PMID 16479312, 32406909].
LTA4H is affected by 17beta-hydroxy-17-methylestra-4,9,11-trien-3-one [PMID 17152098]; 2,3,7,8-tetrachlorodibenzodioxine [PMID 22574217]; 4,4'-sulfonyldiphenol [PMID 34186270]; 5-aza-2'-deoxycytidine [PMID 23300844]; Bisphenol B [PMID 34186270]; Cuprizon [PMID 34122009]; N(alpha)-methyl-L-tryptophan [PMID 31054353]; acrolein [PMID 32699268]; all-trans-retinoic acid [PMID 33167477]; alpha-pinene [PMID 32699268]; arsenite(3-) [PMID 32406909]; benzatropine [PMID 34122009]; benzo[a]pyrene [PMID 20064835]; benzo[a]pyrene diol epoxide I [PMID 26238291]; bisphenol A [PMID 34186270]; bisphenol F [PMID 34186270]; cadmium dichloride [PMID 24527689]; carbamazepine [PMID 25979313]; chloropicrin [PMID 26352163]; cisplatin [PMID 23300844, 27392435]; clozapine [PMID 34122009]; copper(II) sulfate [PMID 19549813]; cyclohexene [PMID 2827578]; cyclosporin A [PMID 27989131]; dicrotophos [PMID 28302478].
LTA4H is affected by dioxygen [PMID 2827578]; dorsomorphin [PMID 27188386]; doxorubicin [PMID 29803840]; ivermectin [PMID 32959892]; menadione [PMID 20044591]; methylmercury chloride [PMID 23179753]; nickel atom [PMID 23195993]; ozone [PMID 32699268]; paracetamol [PMID 22230336]; phenylmercury acetate [PMID 26272509, 27188386]; piperonyl butoxide [PMID 2827578]; propane-1-thiol [PMID 2827578]; quinoline [PMID 18645022]; ribonucleotide; temozolomide [PMID 31758290]; tetrahydropalmatine [PMID 20109541]; thimerosal [PMID 27188386]; titanium dioxide [PMID 30910687]; trichostatin A [PMID 28542535]; valproic acid [PMID 25979313, 29154799]; volatile organic compound [PMID 32699268]; vorinostat [PMID 20543569].
LTA4H is in a complex with G3BP1.